MNXR168521: reaction in the MetaNetX namespace

Reaction: a 1-acyl-sn-glycero-3-phosphocholine (MNXM1108002) + a 1-O-acyl-N-acylsphing-4-enine (MNXM150101) = an N-acylsphing-4-enine (MNXM1364138) + a 1,2-diacyl-sn-glycero-3-phosphocholine (MNXM1364390)
Not balanced or not checked.
Compounds:
- a 1-acyl-sn-glycero-3-phosphocholine (MNXM1108002; chebi:58168), C9H19NO7P*, charge 0, SMILES [*]C(=O)OC[C@@H](O)COP(=O)([O-])OCC[N+](C)(C)C
- a 1-O-acyl-N-acylsphing-4-enine (MNXM150101; chebi:76222), C20H35NO4*2, charge 0, SMILES [*]C(=O)N[C@@H](COC([*])=O)[C@H](O)/C=C/CCCCCCCCCCCCC
- an N-acylsphing-4-enine (MNXM1364138; chebi:52639), C19H36NO3*, charge 0, SMILES [*]C(=O)N[C@@H](CO)[C@H](O)/C=C/CCCCCCCCCCCCC
- a 1,2-diacyl-sn-glycero-3-phosphocholine (MNXM1364390; chebi:57643), C10H18NO8P*2, charge 0, SMILES [*]C(=O)OC[C@H](COP(=O)([O-])OCC[N+](C)(C)C)OC([*])=O

The same reaction in each source database:
- Rhea 44456: an N-acylsphing-4-enine + a 1,2-diacyl-sn-glycero-3-phosphocholine = a 1-O-acyl-N-acylsphing-4-enine + a 1-acyl-sn-glycero-3-phosphocholine
